A drug

Properties:
  Formula: C19H26IN3O7
  Exact mass: 531.0827
  Mol weight: 535.33

Efficacy:
  Diagnostic

The drug described above: Iofolastat I 123 (USAN)
KEGG drug D10070
Also called: Trofex (TN)
